EC 1.14.12.3: benzene 1,2-dioxygenase

Other names: benzene hydroxylase
Class: Oxidoreductases (EC 1.-.-.-) > Acting on paired donors, with incorporation or reduction of molecular oxygen. The oxygen incorporated need not be derived from O2 (EC 1.14.-.-) > With NADH or NADPH as one donor, and incorporation of two atoms of oxygen into one donor (EC 1.14.12.-)
Reaction catalysed:
- benzene + NADH + O2 + H(+) = cis-1,2-dihydrobenzene-1,2-diol + NAD(+)
Rhea reactions: benzene + NADH + O2 + H(+) = cis-1,2-dihydrobenzene-1,2-diol + NAD(+) (RHEA:13813)
Comments:
- A system, containing a reductase which is an iron-sulfur flavoprotein (FAD), an iron-sulfur oxygenase and ferredoxin.
Cofactors recorded on its proteins: [2Fe-2S] cluster (5), Fe cation (5)
Pathways recorded on its proteins:
- Aromatic compound metabolism; benzene degradation; catechol from benzene (6)
- Xenobiotic degradation; toluene degradation (4)
- Xenobiotic degradation; xylene degradation (4)

Swiss-Prot proteins (6 in 2 organisms):
- Pseudomonas putida (Arthrobacter siderocapsulatus): bedC1 (Q07944), bedC2 (Q07945), bnzA (P0C618), bnzB (P0C619)
- Pseudomonas putida (strain ATCC 700007 / DSM 6899 / JCM 31910 / BCRC 17059 / LMG 24140 / F1): bnzA (A5W4F2), bnzB (A5W4F1)
